S-adenosyl-L-methionine biosynthesis in Oryza sativa subsp. indica (Rice)

Class: Amino-acid biosynthesis

Sub-pathway: S-adenosyl-L-methionine from L-methionine
Step 1 of 1: S-adenosylmethionine synthase 1, gene SAM1, UniProt A2Y053, EC 2.5.1.6
  L-methionine + ATP + H2O = S-adenosyl-L-methionine + phosphate + diphosphate [RHEA:21080]
  Cofactors: Mn(2+), Mg(2+), Co(2+), K(+)
  Location: Cytoplasm
  Evidence for the pathway: by similarity
